CDK4 (cyclin-dependent kinase 4)
Signalling relations curated in SPIKE. Organism: Homo sapiens.

- Member of: CycD-Cdk4 (complex); cyclin D1*/CDK4/CDKN1B (complex); cyclin D1*/CDK4/CDKN1A (complex); CDK4/p16INK4a* (complex); Cell cycle CDKs (family); Cyclin D3:Cdk4 (complex); Cyclin D2:Cdk4  (complex); Cyclin D1:Cdk4  (complex)
- Upstream: HSP90-CDC37 activates (+) CDK4 by physical interaction [Pearl 2005, PMID 15661534]
- Upstream: CDKN2D activates (+) CDK4 by physical interaction [Sherr 2006, PMID 16915296]
- Upstream: CDKN2C inhibits (-) CDK4 by physical interaction [Sherr 2006, PMID 16915296]
- Upstream: MYC activates (+) CDK4 by transcription regulation [Zeller 2006, PMID 17093053] [Luscher B 2001, PMID 11602341]
- Upstream: CCND3 activates (+) CDK4 by physical interaction [Shu 2007, PMID 17517622]
- Upstream: CCND1 activates (+) CDK4 by physical interaction [Shu 2007, PMID 17517622]
- Upstream: CCND2 activates (+) CDK4 by physical interaction [Shu 2007, PMID 17517622]
- Downstream: CDK4 inhibits (-) RB1 by phosphorylation [Cheng 2003, PMID 14627988]
- Interacts with: ANGPTL4 (IP) [PMID 17353931]; NOL12 (Y2H) [PMID 17145710]; CSTF3 (Y2H) [PMID 17145710]; SMC1A (IP) [PMID 17353931]; BRCA1 (IP) [PMID 16713569]; CST7 (IP) [PMID 17353931]; GEMIN4 (Y2H) [PMID 17145710, 17353931]; ACTR3B (Y2H) [PMID 17145710, 17353931]; PPP1CA (Y2H) [PMID 17145710, 17274640]; PPP1CC (Y2H) [PMID 17145710]; CNOT7 (IP) [PMID 16189514]; CIB1 (IP) [PMID 9106657]; Cell cycle progress [PMID 18414028]; BAG6 (IP) [PMID 16169070, 16713569]; RFC4 (IP) [PMID 16189514]; ZNF655 (Y2H) [PMID 15558030, 17145710]; PSMD10 (IP) [PMID 16189514]; PTMA (IP) [PMID 16189514]; IFI27 (IP) [PMID 16189514]; CCND2 (IP) [PMID 10477583, 16189514]; RPRM (Y2H) [PMID 17145710, 17353931]; RB1 (IP) [PMID 16189514, 17045206]; SMAD3 (IP) [PMID 16189514]; CDKN2A (Y2H) [PMID 15232106, 17145710, 17353931]; CDKN2B (IP) [PMID 16169070, 16189514]
- Interacts with: CDKN2C (Y2H) [PMID 17145710, 17353931]; CDKN2D (IP) [PMID 16189514]; CDKN1A (IP) [PMID 9106657, 15232106, 16189514]; CDKN1B (IP) [PMID 16189514, 17053782]; CDKN1C (Y2H) [PMID 17145710]; LYN (Y2H) [PMID 17145710, 17353931]; BIRC5 (IP) [PMID 16189514]; CCND1 (Y2H) [PMID 7568034, 15232106, 17145710]; MTFP1 (IP) [PMID 17353931]; MCM2 (IP) [PMID 15232106, 16189514]; MCC (Y2H) [PMID 17145710]; SETDB1 (IP) [PMID 16169070]; CDC7 (Y2H) [PMID 15232106, 17145710]; MMS19 (Y2H) [PMID 17145710, 17353931]; NUP155 (Y2H) [PMID 17145710, 17353931]; COPB2 (Y2H) [PMID 17145710]; CCND3 (IP) [PMID 10477583, 15232106, 16189514]; CDC37 (Y2H) [PMID 17145710, 17353931]; CIB2 (IP) [PMID 9106657]; SMC3 (IP) [PMID 17353931]; DBNL (Y2H) [PMID 17145710, 17353931]; BCL2L11 (IP) [PMID 17353931]; CAPNS1 (IP) [PMID 16169070]; ASPM (Y2H) [PMID 17145710, 17353931]; VTA1 (IP) [PMID 16189514]